retina development enabled by slc4a7 Drer
Organism: Danio rerio
Type: Gene Ontology causal activity model
Gene products: slc4a7

Activities:
1. activity of slc4a7 [mutant phenotype: PMID 39273559]
   part of: visual perception [PMID 39273559]
2. activity of slc4a7 [mutant phenotype: PMID 39273559]
   part of: retina development in camera-type eye [PMID 39273559]